Pathway figure: miRNA–mRNA network based on the target genes of miR-141-3p, miR-150-5p, miR-182-5p, and miR-661 (obtained from the Integrated Breast Cancer Pathway (Wikipathways))
Paper: Deregulated miRNA Expression in Triple-Negative Breast Cancer of Ancestral Genomic-Characterized Latina Patients. Maram Almohaywi, et al. Int J Mol Sci. 2023 Sep;24(17). PMC10487916, F3
Possible Homo sapiens genes, matched automatically to the figure's text: ANXA1, MAPK7, DCAKD, ZMIZ1, HIPK1, RHEB, CDK7, SMAD3, GADD45A, E2F1, FOSL2, STK11, TAB1, SMAD4, MAPK8, ODC1, BMPR2, RAC1, CCND1, EP300, BRCA1, PTEN, VEGFA, BMPR1A, STAT1, MAPK6, IRS1, DAG1, ATF1, NCOA2, PIAS1, BID, MSH2, ESR1, NCOA3, CDK2, BCL2, TFPI, MIR661, MDM2, CASP3, NFKB1, CDK4, FOXO1, ATM, BARD1, SP1, BAX, CDC42, MAPK14, HIPK2, ABL1, AKT1, EGFR, TSC1, PLK1, SMAD7, RAD50, CDC25A, TSC2, AURKA

Caption: miRNA–mRNA network based on the target genes of miR-141-3p, miR-150-5p, miR-182-5p, and miR-661 (obtained from the Integrated Breast Cancer Pathway (Wikipathways)). mRNAs highlighted with yellow color targeted by one miRNA, orange color targeted by two miRNAs, and red color targeted by all four miRNAs. Solid and dashed lines represent protein–protein and miRNA–mRNA interactions, respectively (network edited by Cytoscape v.3.0)
